2-Pyridone (cpd01645) in ModelSEED biochemistry

formula C5H5NO, charge 0, mass 95.0; SMILES O=c1cccc[nH]1; InChIKey UBQKCCHYAOITMY-UHFFFAOYSA-N

Synonyms: 2-Hydroxypyridine; 2-Pyridinol; 2-hydroxypyridine; 2-pyridinol; pyridin-2-ol

KEGG C02502; MetaCyc 2-HYDROXYPYRIDINE; ChEBI 16540

Consumed in:
- O2 + 2-Pyridone + AH2 <=> H2O + 2,5-Dihydroxypyridine + A (rxn06342, EC 1.14.99.26)
- O2 + 2-Pyridone + Donor-H2 <=> H2O + 2,5-Dihydroxypyridine + Acceptor (rxn17389, EC 1.14.99.26)
- O2 + 2 H+ + 2-Pyridone + Donor-H2 <=> H2O + 2,5-Dihydroxypyridine + Sulfur-Acceptors (rxn49111)